Hnrnpu: innate immunity interactions
Curated in InnateDB. Organism: Mus musculus.

Eed physically associates with Hnrnpu (physical association). coimmunoprecipitation, stem cell, embryo, PMID 24457600